1-deoxy-D-xylulose 5-phosphate biosynthesis in Francisella philomiragia subsp. philomiragia (strain ATCC 25017 / CCUG 19701 / FSC 153 / O#319-036)

Class: Metabolic intermediate biosynthesis

Sub-pathway: 1-deoxy-D-xylulose 5-phosphate from D-glyceraldehyde 3-phosphate and pyruvate
Step 1 of 1: 1-deoxy-D-xylulose-5-phosphate synthase, gene dxs (Fphi_1718), UniProt B0U0B3, EC 2.2.1.7
  D-glyceraldehyde 3-phosphate + pyruvate + H(+) = 1-deoxy-D-xylulose 5-phosphate + CO2 [RHEA:12605]
  Cofactors: Mg(2+), thiamine diphosphate
  Evidence for the pathway: by sequence model
